Possible Homo sapiens genes, matched automatically to the figure's text: PDPK1, AKT1, CDK4, CDK2, PCNA

Caption: A sketch map shows that molecular mechanisms of BECCs suppress PASMC proliferation under hypoxic conditions by downregulating the PI3K/AKT pathway
Paper: Bioactive compound combinations from Rhodiola tangutica alleviate pulmonary vascular remodeling in high-altitude pulmonary hypertension rats through the PI3K–AKT pathway. Na Yang, et al. Front Pharmacol. 2025;16(NA). PMC12081410, F11
Pathway figure: Bioactive compound combinations from Rhodiola tangutica alleviate pulmonary vascular remodeling in high-altitude pulmonary hypertension rats through the PI3K–AKT pathway
